NGL2 (SGD:S000004898)
GO-CAM causal activity model. Organism: Saccharomyces cerevisiae S288C.

Annotated activities:
- NGL2 has RNA endonuclease activity [mutant phenotype: PMID 12358428]
- NGL2 acts in rRNA processing [mutant phenotype: PMID 12358428]
Other statements:
- NGL2 (located in cytoplasm) [curator inference: PMID 12358428]